alpha-Linolenic acid metabolism
Source: KEGG, through Pathway Commons. Organism: Homo sapiens.
Genes (20): ACOX3, FADS2, JMJD7-PLA2G4B, LPCAT4, PLA2G10, PLA2G12A, PLA2G12B, PLA2G1B, PLA2G2A, PLA2G2C, PLA2G2D, PLA2G2E, PLA2G2F, PLA2G3, PLA2G4A, PLA2G4B, PLA2G4E, PLA2G5, PLA2G6, PLB1
Small molecules (13): (9S,13S)-1a,1b-dinor-10,11-dihydro-12-oxo-15-phytoenoyl-CoA; 2-Lysolecithin; FAD; Lecithin; OPC4-CoA; OPC8-CoA; acceptor; all-cis-octadeca-6,9,12,15-tetraenoic acid; alpha-linolenic acid; hydrogen donor; trans-2-Enoyl-OPC4-CoA; trans-2-Enoyl-OPC6-CoA; trans-2-Enoyl-OPC8-CoA
These relations were computed from reaction records, so a cited paper may support only one of the underlying steps.

Binary relations derived from the pathway's reactions:
- Each of JMJD7-PLA2G4B, LPCAT4, PLA2G10, PLA2G12A, PLA2G12B, PLA2G1B, PLA2G2A, PLA2G2C, PLA2G2D, PLA2G2E, PLA2G2F, PLA2G3, PLA2G4A, PLA2G4B, PLA2G4E, PLA2G5, PLA2G6, PLB1 catalyses a step that precedes the step catalysed by FADS2.
- Each of Lecithin, 2-Lysolecithin is consumed under control of JMJD7-PLA2G4B, LPCAT4, PLA2G10, PLA2G12A, PLA2G12B, PLA2G1B, PLA2G2A, PLA2G2C, PLA2G2D, PLA2G2E, PLA2G2F, PLA2G3, PLA2G4A, PLA2G4B, PLA2G4E, PLA2G5, PLA2G6, PLB1.
- Each of (9S,13S)-1a,1b-dinor-10,11-dihydro-12-oxo-15-phytoenoyl-CoA, OPC8-CoA, trans-2-Enoyl-OPC8-CoA, trans-2-Enoyl-OPC6-CoA, OPC4-CoA, trans-2-Enoyl-OPC4-CoA is consumed under control of ACOX3.
- FAD is consumed under control of ACOX3 [PMID 1047780, 8973539, 10407780, 11135616, 11356167].
- hydrogen donor is consumed under control of FADS2.
- alpha-linolenic acid is consumed under control of FADS2, JMJD7-PLA2G4B, LPCAT4, PLA2G10, PLA2G12A, PLA2G12B, PLA2G1B, PLA2G2A, PLA2G2C, PLA2G2D, PLA2G2E, PLA2G2F, PLA2G3, PLA2G4A, PLA2G4B, PLA2G4E, PLA2G5, PLA2G6, PLB1.
- Lecithin is used to produce 2-Lysolecithin, alpha-linolenic acid.
- 2-Lysolecithin is used to produce Lecithin.
- (9S,13S)-1a,1b-dinor-10,11-dihydro-12-oxo-15-phytoenoyl-CoA is used to produce trans-2-Enoyl-OPC6-CoA.
- FAD is used to produce trans-2-Enoyl-OPC4-CoA, trans-2-Enoyl-OPC6-CoA, trans-2-Enoyl-OPC8-CoA.
- hydrogen donor is used to produce acceptor [PMID 3107223, 3931955, 6406469, 9378846, 10027795, 11050152 and 4 more]; all-cis-octadeca-6,9,12,15-tetraenoic acid.
- alpha-linolenic acid is used to produce Lecithin, acceptor, all-cis-octadeca-6,9,12,15-tetraenoic acid.
- OPC8-CoA is used to produce trans-2-Enoyl-OPC8-CoA.
- trans-2-Enoyl-OPC8-CoA is used to produce FAD, OPC8-CoA.
- trans-2-Enoyl-OPC6-CoA is used to produce (9S,13S)-1a,1b-dinor-10,11-dihydro-12-oxo-15-phytoenoyl-CoA, FAD.
- OPC4-CoA is used to produce trans-2-Enoyl-OPC4-CoA.
- trans-2-Enoyl-OPC4-CoA is used to produce FAD, OPC4-CoA.
- ACOX3 controls production of (9S,13S)-1a,1b-dinor-10,11-dihydro-12-oxo-15-phytoenoyl-CoA, OPC4-CoA, OPC8-CoA, trans-2-Enoyl-OPC4-CoA, trans-2-Enoyl-OPC6-CoA, trans-2-Enoyl-OPC8-CoA; FAD [PMID 1047780, 8973539, 10407780, 11135616, 11356167].
- FADS2 controls production of acceptor, all-cis-octadeca-6,9,12,15-tetraenoic acid.
- Each of JMJD7-PLA2G4B, LPCAT4, PLA2G10, PLA2G12A, PLA2G12B, PLA2G1B, PLA2G2A, PLA2G2C, PLA2G2D, PLA2G2E, PLA2G2F, PLA2G3, PLA2G4A, PLA2G4B, PLA2G4E, PLA2G5, PLA2G6, PLB1 controls production of 2-Lysolecithin, Lecithin, alpha-linolenic acid.
- Each of 2-Lysolecithin, hydrogen donor reacts with alpha-linolenic acid.
- (9S,13S)-1a,1b-dinor-10,11-dihydro-12-oxo-15-phytoenoyl-CoA reacts with FAD.
- FAD reacts with OPC4-CoA, OPC8-CoA.